Pathway figure: Schematic molecular pathway of LE regarding ICAM-1 dan E-Cadherin expression
Paper: The potential of lunasin extract for the prevention of breast cancer progression by upregulating E-Cadherin and inhibiting ICAM-1. Kusmardi Kusmardi, et al. F1000Res. 2021;10:902. PMC8506221, F5
Candidate Homo sapiens genes, from OCR of the figure and alias matching: AHR, TLR4, ICAM1, CDH1

Caption: 7,12-Dimethylbenz [a] anthracene (DMBA) can cause breast cancer by inducing Ras mutations, which cause nuclear factor-kappaB (NFkB) potentiation via the Ras-RAF-MEK-ERK pathway. ICAM-1 and TWIST expression will be enhanced as a result of NFkB activation. TWIST is a transcription factor that inhibits the production of E-Cadherin. DMBA can also bind to aryl hydrocarbon receptor (AhR) and promote the transcription of Slug, an inhibitor of E-Cadherin production. Lunasin extract suppresses Ras mutations, which contribute to the prevention of breast cancer progression. As a result, NFkB potentiation does not occur, resulting in a decrease in ICAM-1 expression, and an increase in E-Cadherin expression. Tamoxifen, on the other hand, can suppress Toll-like receptors (TLR)-4 and Transforming Growth Factor Beta (TGF-β). TLR-4 suppression may also prevent NFkB potentiation. Furthermore, TGF-β inhibition will disrupt the smad/Slug and smad/Snail pathways, resulting in inhibition of E-Cadherin production.
